MNXR169792: reaction in the MetaNetX namespace

Reaction: (9Z)-octadecenoate + H(+) + 12-hydroxyoctadecanoate = 12-(9Z-octadecenoyloxy)-octadecanoate + H2O
Mass and charge balanced.
Compounds:
- (9Z)-octadecenoate (MNXM1364393; chebi:30823), C18H33O2, charge -1, SMILES CCCCCCCC/C=C\CCCCCCCC(=O)[O-]
- H(+) (MNXM1; mnx:PROTON), H, charge 1, SMILES [H+]
- 12-hydroxyoctadecanoate (MNXM97643; chebi:84201), C18H35O3, charge -1, SMILES CCCCCCC(O)CCCCCCCCCCC(=O)[O-]
- 12-(9Z-octadecenoyloxy)-octadecanoate (MNXM163107; chebi:136302), C36H67O4, charge -1, SMILES CCCCCCCC/C=C\CCCCCCCC(=O)OC(CCCCCC)CCCCCCCCCCC(=O)[O-]
- H2O (WATER; mnx:WATER), H2O, charge 0, SMILES [H]O[H]

The same reaction in each source database:
- Rhea 52060: 12-(9Z-octadecenoyloxy)-octadecanoate + H2O = 12-hydroxyoctadecanoate + (9Z)-octadecenoate + H(+)
